bisphenol A (part 13 of 39)
Homo sapiens, Comparative Toxicogenomics Database, MeSH C006780

- [bisphenol A co-treated with Fulvestrant] results in increased methylation of DVL1 gene (PMID 31601247)
- [bisphenol A co-treated with Fulvestrant] results in increased methylation of DXO gene (PMID 31601247)
- [INS protein co-treated with Dexamethasone co-treated with 1-Methyl-3-isobutylxanthine co-treated with Indomethacin co-treated with bisphenol A] results in decreased expression of DYNC1H1 mRNA (PMID 28628672)
- [bisphenol A co-treated with Fulvestrant] results in decreased methylation of DYNC1I1 gene (PMID 31601247)
- [[ginger extract results in increased abundance of Oils, Volatile] which co-treated with bisphenol A] affects the expression of DYNC1I2 protein (PMID 33376534)
- [Phenolsulfonphthalein deficiency co-treated with bisphenol A deficiency] results in increased expression of DYNC1LI1 protein (PMID 31629898)
- [Phenolsulfonphthalein deficiency co-treated with bisphenol A deficiency] results in increased expression of DYNLT1 protein (PMID 31629898)
- [bisphenol A co-treated with Fulvestrant] results in increased methylation of DYRK1A gene (PMID 31601247)
- [bisphenol A co-treated with Fulvestrant] results in increased methylation of DYRK3 gene (PMID 31601247)
- [bisphenol A co-treated with Fulvestrant] results in decreased methylation of DYSF gene (PMID 31601247)
- [naringenin co-treated with bisphenol A] results in increased expression of E2F1 mRNA (PMID 36235125)
- [naringenin metabolite co-treated with bisphenol A] results in increased expression of E2F1 mRNA (PMID 36235125)
- [bisphenol A co-treated with Quercetin metabolite] results in decreased expression of E2F3 mRNA (PMID 36982678)
- [naringenin co-treated with bisphenol A] results in increased expression of E2F3 mRNA (PMID 36235125)
- [naringenin metabolite co-treated with bisphenol A] results in increased expression of E2F3 mRNA (PMID 36235125)
- [bisphenol A co-treated with Fulvestrant] results in increased methylation of EARS2 gene (PMID 31601247)
- [bisphenol A co-treated with Fulvestrant] affects the methylation of EBF1 gene (PMID 31601247)
- [INS protein co-treated with Dexamethasone co-treated with 1-Methyl-3-isobutylxanthine co-treated with Indomethacin co-treated with bisphenol A] results in increased expression of EBF1 mRNA (PMID 28628672)
- [bisphenol A co-treated with Fulvestrant] affects the methylation of EBF3 gene (PMID 31601247)
- [INS protein co-treated with Dexamethasone co-treated with 1-Methyl-3-isobutylxanthine co-treated with Indomethacin co-treated with bisphenol A] results in increased expression of EBF3 mRNA (PMID 28628672)
- [INS protein co-treated with Dexamethasone co-treated with 1-Methyl-3-isobutylxanthine co-treated with Indomethacin co-treated with bisphenol A] results in decreased expression of EBLN2 mRNA (PMID 28628672)
- [bisphenol A co-treated with Fulvestrant] results in increased methylation of ECD gene (PMID 31601247)
- [bisphenol A co-treated with Fulvestrant] results in increased methylation of ECE1 gene (PMID 31601247)
- [bisphenol A co-treated with Fulvestrant] results in increased methylation of ECHDC1 gene (PMID 31601247)
- [INS protein co-treated with Dexamethasone co-treated with 1-Methyl-3-isobutylxanthine co-treated with Indomethacin co-treated with bisphenol A] results in decreased expression of ECHDC1 mRNA (PMID 28628672)
- [bisphenol A co-treated with Fulvestrant] results in decreased methylation of ECHS1 gene (PMID 31601247)
- [bisphenol A co-treated with Fulvestrant] results in increased methylation of ECI2 gene (PMID 31601247)
- [INS protein co-treated with Dexamethasone co-treated with 1-Methyl-3-isobutylxanthine co-treated with Indomethacin co-treated with bisphenol A] results in increased expression of ECM2 mRNA (PMID 28628672)
- [INS protein co-treated with Dexamethasone co-treated with 1-Methyl-3-isobutylxanthine co-treated with Indomethacin co-treated with bisphenol A] results in increased expression of EDA mRNA (PMID 28628672)
- [bisphenol A co-treated with Fulvestrant] results in decreased methylation of EDAR gene (PMID 31601247)
- [bisphenol A co-treated with Fulvestrant] results in increased methylation of EDEM2 gene (PMID 31601247)
- [INS protein co-treated with Dexamethasone co-treated with 1-Methyl-3-isobutylxanthine co-treated with Indomethacin co-treated with bisphenol A] results in increased expression of EDEM2 mRNA (PMID 28628672)
- [INS protein co-treated with Dexamethasone co-treated with 1-Methyl-3-isobutylxanthine co-treated with Indomethacin co-treated with bisphenol A] results in increased expression of EDEM3 mRNA (PMID 28628672)
- [bisphenol A co-treated with Fulvestrant] results in increased methylation of EDF1 gene (PMID 31601247)
- [bisphenol A co-treated with Fulvestrant] results in increased methylation of EDNRB gene (PMID 31601247)
- [INS protein co-treated with Dexamethasone co-treated with 1-Methyl-3-isobutylxanthine co-treated with Indomethacin co-treated with bisphenol A] results in increased expression of EDNRB mRNA (PMID 28628672)
- [bisphenol A co-treated with Fulvestrant] results in decreased methylation of EEF1A1 gene (PMID 31601247)
- [bisphenol A co-treated with Fulvestrant] results in decreased methylation of EEF2 gene (PMID 31601247)
- [INS protein co-treated with Dexamethasone co-treated with 1-Methyl-3-isobutylxanthine co-treated with Indomethacin co-treated with bisphenol A] results in decreased expression of EEF2 mRNA (PMID 28628672)
- [bisphenol A co-treated with Fulvestrant] results in decreased methylation of EFCAB11 gene (PMID 31601247)
- [bisphenol A co-treated with Fulvestrant] affects the methylation of EFCAB5 gene (PMID 31601247)
- [bisphenol A co-treated with Fulvestrant] results in increased methylation of EFCC1 gene (PMID 31601247)
- [bisphenol A co-treated with Fulvestrant] results in decreased methylation of EFHB gene (PMID 31601247)
- [bisphenol A co-treated with Fulvestrant] affects the methylation of EFHC1 gene (PMID 31601247)
- [INS protein co-treated with Dexamethasone co-treated with 1-Methyl-3-isobutylxanthine co-treated with Indomethacin co-treated with bisphenol A] results in increased expression of EFNB1 mRNA (PMID 28628672)
- [bisphenol A co-treated with Fulvestrant] results in decreased methylation of EFR3A gene (PMID 31601247)
- [INS protein co-treated with Dexamethasone co-treated with 1-Methyl-3-isobutylxanthine co-treated with Indomethacin co-treated with bisphenol A] results in increased expression of EFS mRNA (PMID 28628672)
- [INS protein co-treated with Dexamethasone co-treated with 1-Methyl-3-isobutylxanthine co-treated with Indomethacin co-treated with bisphenol A] results in decreased expression of EFTUD2 mRNA (PMID 28628672)
- [bisphenol A co-treated with Fulvestrant] results in decreased methylation of EGFL6 gene (PMID 31601247)
- [bisphenol A co-treated with Fulvestrant] results in decreased methylation of EGFL7 gene (PMID 31601247)
- [INS protein co-treated with Dexamethasone co-treated with 1-Methyl-3-isobutylxanthine co-treated with Indomethacin co-treated with bisphenol A] results in increased expression of EGFLAM mRNA (PMID 28628672)
- 2-chloro-5-nitrobenzanilide inhibits the reaction [bisphenol A results in increased phosphorylation of EGFR protein] (PMID 31075703)
- bicalutamide inhibits the reaction [bisphenol A promotes the reaction [EGFR protein binds to ESR2 protein]] (PMID 29383186)
- bicalutamide inhibits the reaction [bisphenol A results in increased phosphorylation of EGFR protein] (PMID 29383186)
- [bisphenol A co-treated with Fulvestrant] results in increased methylation of EGFR gene (PMID 31601247)
- bisphenol A promotes the reaction [EGFR protein binds to ESR2 protein] (PMID 29383186)
- bisphenol A promotes the reaction [EGFR protein modified form binds to SRC protein modified form] (PMID 30615907)
- bisphenol A results in increased phosphorylation of and affects the localization of EGFR protein (PMID 30615907)
- ESR1 protein affects the reaction [bisphenol A promotes the reaction [EGFR protein modified form binds to SRC protein modified form]] (PMID 30615907)
- ESR1 protein affects the reaction [bisphenol A results in increased phosphorylation of and affects the localization of EGFR protein] (PMID 30615907)
- Fulvestrant inhibits the reaction [bisphenol A promotes the reaction [EGFR protein binds to ESR2 protein]] (PMID 29383186)
- Fulvestrant inhibits the reaction [bisphenol A results in increased phosphorylation of EGFR protein] (PMID 29383186)
- Gefitinib inhibits the reaction [bisphenol A promotes the reaction [EGFR protein binds to ESR2 protein]] (PMID 29383186)
- Gefitinib inhibits the reaction [bisphenol A results in increased phosphorylation of EGFR protein] (PMID 29383186)
- GW 583340 inhibits the reaction [bisphenol A results in increased phosphorylation of EGFR protein] (PMID 28426875)
- [naringenin co-treated with bisphenol A] results in increased expression of EGFR mRNA (PMID 36235125)
- [naringenin metabolite co-treated with bisphenol A] results in increased expression of EGFR mRNA (PMID 36235125)
- GPER1 mRNA affects the reaction [bisphenol A results in increased expression of EGR1 protein] (PMID 22552965)
- [naringenin co-treated with bisphenol A] results in increased expression of EGR1 mRNA (PMID 36235125)
- [naringenin metabolite co-treated with bisphenol A] results in increased expression of EGR1 mRNA (PMID 36235125)
- [bisphenol A co-treated with Fulvestrant] results in increased methylation of EHBP1 gene (PMID 31601247)
- [bisphenol A co-treated with Fulvestrant] results in increased methylation of EHF gene (PMID 31601247)
- [INS protein co-treated with Dexamethasone co-treated with 1-Methyl-3-isobutylxanthine co-treated with Indomethacin co-treated with bisphenol A] results in decreased expression of EID3 mRNA (PMID 28628672)
- Acetylcysteine inhibits the reaction [bisphenol A results in increased phosphorylation of EIF2A protein] (PMID 37944787)
- Acetylcysteine inhibits the reaction [bisphenol A results in increased phosphorylation of EIF2AK3 protein] (PMID 37944787)
- [bisphenol A co-treated with G3BP1 protein] results in increased phosphorylation of EIF2AK3 protein (PMID 38734221)
- [Phenolsulfonphthalein deficiency co-treated with bisphenol A] results in increased expression of EIF2B4 protein (PMID 31629898)
- 4-phenylbutyric acid inhibits the reaction [bisphenol A results in increased phosphorylation of EIF2S1 protein] (PMID 36670177)
- [bisphenol A co-treated with G3BP1 protein] results in increased phosphorylation of EIF2S1 protein (PMID 38734221)
- sulforaphane inhibits the reaction [bisphenol A results in increased phosphorylation of EIF2S1 protein] (PMID 36670177)
- [bisphenol A co-treated with Fulvestrant] results in increased methylation of EIF3F gene (PMID 31601247)
- [Phenolsulfonphthalein deficiency co-treated with bisphenol A] results in increased expression of EIF4A3 protein (PMID 31629898)
- [bisphenol A co-treated with Fulvestrant] results in decreased methylation of EIF4E2 gene (PMID 31601247)
- [bisphenol A co-treated with Fulvestrant] results in increased methylation of EIF4E3 gene (PMID 31601247)
- Curcumin inhibits the reaction [bisphenol A results in increased expression of EIF4EBP1 protein] (PMID 23222814)
- [bisphenol A co-treated with Fulvestrant] results in decreased methylation of EIF4G1 gene (PMID 31601247)
- [INS protein co-treated with Dexamethasone co-treated with 1-Methyl-3-isobutylxanthine co-treated with Indomethacin co-treated with bisphenol A] results in decreased expression of EIF4G1 mRNA (PMID 28628672)
- [bisphenol A co-treated with Fulvestrant] results in increased methylation of EIF4G3 gene (PMID 31601247)
- ESR1 protein affects the reaction [bisphenol A results in decreased expression of EIF5A mRNA] (PMID 15223131)
- [INS protein co-treated with Dexamethasone co-treated with 1-Methyl-3-isobutylxanthine co-treated with Indomethacin co-treated with bisphenol A] results in decreased expression of EIF5A2 mRNA (PMID 28628672)
- [INS protein co-treated with Dexamethasone co-treated with 1-Methyl-3-isobutylxanthine co-treated with Indomethacin co-treated with bisphenol A] results in decreased expression of EIF6 mRNA (PMID 28628672)
- [INS protein co-treated with Dexamethasone co-treated with 1-Methyl-3-isobutylxanthine co-treated with Indomethacin co-treated with bisphenol A] results in increased expression of ELAC1 mRNA (PMID 28628672)
- ESR1 protein affects the reaction [bisphenol A results in decreased expression of ELAC2 mRNA] (PMID 15223131)
- [INS protein co-treated with Dexamethasone co-treated with 1-Methyl-3-isobutylxanthine co-treated with Indomethacin co-treated with bisphenol A] results in increased expression of ELANE mRNA (PMID 28628672)
- [INS protein co-treated with Dexamethasone co-treated with 1-Methyl-3-isobutylxanthine co-treated with Indomethacin co-treated with bisphenol A] results in increased expression of ELAPOR2 mRNA (PMID 28628672)
- [bisphenol A co-treated with Fulvestrant] results in increased methylation of ELAVL2 gene (PMID 31601247)
- [bisphenol A co-treated with Fulvestrant] results in increased methylation of ELF2 gene (PMID 31601247)
- [bisphenol A co-treated with Fulvestrant] results in increased methylation of ELFN2 gene (PMID 31601247)
- [bisphenol A co-treated with Fulvestrant] results in decreased methylation of ELK4 gene (PMID 31601247)
- [bisphenol A co-treated with Fulvestrant] results in decreased methylation of ELL3 gene (PMID 31601247)
- [bisphenol A co-treated with Fulvestrant] affects the methylation of ELMO1 gene (PMID 31601247)
- [bisphenol A co-treated with Fulvestrant] results in increased methylation of ELMO2 gene (PMID 31601247)
- [INS protein co-treated with Dexamethasone co-treated with 1-Methyl-3-isobutylxanthine co-treated with Indomethacin co-treated with bisphenol A] results in increased expression of ELMOD2 mRNA (PMID 28628672)
- [ginger extract results in increased abundance of Oils, Volatile] inhibits the reaction [bisphenol A results in increased expression of ELOF1 protein] (PMID 33376534)
- [bisphenol A co-treated with Fulvestrant] results in increased methylation of ELOVL2 gene (PMID 31601247)
- [bisphenol A co-treated with Fulvestrant] results in increased methylation of ELOVL5 gene (PMID 31601247)
- [bisphenol A co-treated with Fulvestrant] results in increased methylation of ELP6 gene (PMID 31601247)
- [bisphenol A co-treated with Fulvestrant] results in decreased methylation of EMBP1 gene (PMID 31601247)
- [INS protein co-treated with Dexamethasone co-treated with 1-Methyl-3-isobutylxanthine co-treated with Indomethacin co-treated with bisphenol A] results in decreased expression of EMC3-AS1 mRNA (PMID 28628672)
- [bisphenol A co-treated with Fulvestrant] results in decreased methylation of EMCN gene (PMID 31601247)
- [bisphenol A co-treated with Fulvestrant] results in increased methylation of EME2 gene (PMID 31601247)
- [bisphenol A co-treated with Fulvestrant] affects the methylation of EML1 gene (PMID 31601247)
- [INS protein co-treated with Dexamethasone co-treated with 1-Methyl-3-isobutylxanthine co-treated with Indomethacin co-treated with bisphenol A] results in decreased expression of EML4 mRNA (PMID 28628672)
- [bisphenol A co-treated with Fulvestrant] results in increased methylation of EML5 gene (PMID 31601247)
- [INS protein co-treated with Dexamethasone co-treated with 1-Methyl-3-isobutylxanthine co-treated with Indomethacin co-treated with bisphenol A] results in increased expression of EMP2 mRNA (PMID 28628672)
- [INS protein co-treated with Dexamethasone co-treated with 1-Methyl-3-isobutylxanthine co-treated with Indomethacin co-treated with bisphenol A] results in increased expression of EMX2 mRNA (PMID 28628672)
- [bisphenol A co-treated with Fulvestrant] results in increased methylation of EMX2OS gene (PMID 31601247)
- [INS protein co-treated with Dexamethasone co-treated with 1-Methyl-3-isobutylxanthine co-treated with Indomethacin co-treated with bisphenol A] results in increased expression of EMX2OS mRNA (PMID 28628672)
- [bisphenol A co-treated with Fulvestrant] results in increased methylation of ENAM gene (PMID 31601247)
- [bisphenol A co-treated with Fulvestrant] results in increased methylation of ENDOU gene (PMID 31601247)
- [INS protein co-treated with Dexamethasone co-treated with 1-Methyl-3-isobutylxanthine co-treated with Indomethacin co-treated with bisphenol A] results in decreased expression of ENO1 mRNA (PMID 28628672)
- [bisphenol A co-treated with Fulvestrant] results in increased methylation of ENOX2 gene (PMID 31601247)
- [bisphenol A co-treated with Fulvestrant] results in increased methylation of ENPEP gene (PMID 31601247)
- [INS protein co-treated with Dexamethasone co-treated with 1-Methyl-3-isobutylxanthine co-treated with Indomethacin co-treated with bisphenol A] results in increased expression of ENPP1 mRNA (PMID 28628672)
- [INS protein co-treated with Dexamethasone co-treated with 1-Methyl-3-isobutylxanthine co-treated with Indomethacin co-treated with bisphenol A] results in decreased expression of ENPP2 mRNA (PMID 28628672)
- [bisphenol A co-treated with Fulvestrant] results in decreased methylation of ENPP6 gene (PMID 31601247)
- [bisphenol A co-treated with Fulvestrant] results in decreased methylation of ENTPD1-AS1 gene (PMID 31601247)
- [INS protein co-treated with Dexamethasone co-treated with 1-Methyl-3-isobutylxanthine co-treated with Indomethacin co-treated with bisphenol A] results in increased expression of ENTPD4 mRNA (PMID 28628672)
- [INS protein co-treated with Dexamethasone co-treated with 1-Methyl-3-isobutylxanthine co-treated with Indomethacin co-treated with bisphenol A] results in decreased expression of ENTPD6 mRNA (PMID 28628672)
- bisphenol A promotes the reaction [EP300 protein binds to EZH2 promoter] (PMID 25088689)
- bisphenol A promotes the reaction [EP300 protein binds to HOTAIR promoter] (PMID 24533973)
- bisphenol A promotes the reaction [EP300 protein binds to HOXB9 promoter] (PMID 27182052)
- bisphenol A promotes the reaction [EP300 protein binds to HOXC6 promoter] (PMID 25725483)
- KMT2D mutant form inhibits the reaction [bisphenol A promotes the reaction [EP300 protein binds to EZH2 promoter]] (PMID 25088689)
- [INS protein co-treated with Dexamethasone co-treated with 1-Methyl-3-isobutylxanthine co-treated with Indomethacin co-treated with bisphenol A] results in decreased expression of EP400 mRNA (PMID 28628672)
- [bisphenol A co-treated with Fulvestrant] results in decreased methylation of EPAS1 gene (PMID 31601247)
- [bisphenol A co-treated with Fulvestrant] results in increased methylation of EPB41L4B gene (PMID 31601247)
- [INS protein co-treated with Dexamethasone co-treated with 1-Methyl-3-isobutylxanthine co-treated with Indomethacin co-treated with bisphenol A] results in increased expression of EPB41L4B mRNA (PMID 28628672)
- [INS protein co-treated with Dexamethasone co-treated with 1-Methyl-3-isobutylxanthine co-treated with Indomethacin co-treated with bisphenol A] results in increased expression of EPC1 mRNA (PMID 28628672)
- [bisphenol A co-treated with Fulvestrant] results in decreased methylation of EPG5 gene (PMID 31601247)
- [bisphenol A co-treated with Fulvestrant] results in increased methylation of EPHA4 gene (PMID 31601247)
- [bisphenol A co-treated with Fulvestrant] results in decreased methylation of EPHB3 gene (PMID 31601247)
- [INS protein co-treated with Dexamethasone co-treated with 1-Methyl-3-isobutylxanthine co-treated with Indomethacin co-treated with bisphenol A] results in increased expression of EPHB6 mRNA (PMID 28628672)
- [bisphenol A co-treated with Fulvestrant] results in increased methylation of EPHX1 gene (PMID 31601247)
- EPHX1 polymorphism affects the susceptibility to bisphenol A (PMID 26922413)
- [INS protein co-treated with Dexamethasone co-treated with 1-Methyl-3-isobutylxanthine co-treated with Indomethacin co-treated with bisphenol A] results in increased expression of EPHX1 mRNA (PMID 28628672)
- [bisphenol A co-treated with Fulvestrant] results in increased methylation of EPHX2 gene (PMID 31601247)
- [bisphenol A co-treated with Fulvestrant] results in increased methylation of EPN2 gene (PMID 31601247)
- bisphenol A inhibits the reaction [Cobalt results in increased expression of EPO mRNA] (PMID 15147973)
- bisphenol A inhibits the reaction [HIF1A protein results in increased expression of EPO mRNA] (PMID 15147973)
- [[ginger extract results in increased abundance of Oils, Volatile] which co-treated with bisphenol A] affects the expression of EPS8L2 protein (PMID 33376534)
- [bisphenol A co-treated with Fulvestrant] results in increased methylation of ERC1 gene (PMID 31601247)
- [bisphenol A co-treated with Fulvestrant] results in decreased methylation of ERCC4 gene (PMID 31601247)
- [INS protein co-treated with Dexamethasone co-treated with 1-Methyl-3-isobutylxanthine co-treated with Indomethacin co-treated with bisphenol A] results in increased expression of ERCC4 mRNA (PMID 28628672)
- ERCC5 gene SNP affects the susceptibility to bisphenol A (PMID 34182385)
- [bisphenol A co-treated with Fulvestrant] results in increased methylation of ERCC6L gene (PMID 31601247)
- [bisphenol A co-treated with Fulvestrant] results in decreased methylation of ERG gene (PMID 31601247)
- [[ginger extract results in increased abundance of Oils, Volatile] which co-treated with bisphenol A] affects the expression of ERG28 protein (PMID 33376534)
- [bisphenol A co-treated with Fulvestrant] results in decreased methylation of ERGIC1 gene (PMID 31601247)
- [bisphenol A co-treated with Fulvestrant] results in increased methylation of ERICH1 gene (PMID 31601247)
- [bisphenol A co-treated with Fulvestrant] results in increased methylation of ERICH3 gene (PMID 31601247)
- [bisphenol A co-treated with Fulvestrant] results in increased methylation of ERMAP gene (PMID 31601247)
- [bisphenol A co-treated with Fulvestrant] results in increased methylation of ERN1 gene (PMID 31601247)
- [INS protein co-treated with Dexamethasone co-treated with 1-Methyl-3-isobutylxanthine co-treated with Indomethacin co-treated with bisphenol A] results in increased expression of ERP29 mRNA (PMID 28628672)
- [bisphenol A co-treated with Fulvestrant] results in increased methylation of ERVK13-1 gene (PMID 31601247)
- [bisphenol A co-treated with Fulvestrant] results in increased methylation of ESPL1 gene (PMID 31601247)
- 2-(2-amino-3-methoxyphenyl)-4H-1-benzopyran-4-one inhibits the reaction [[bisphenol A affects the activity of ESR1 protein] promotes the reaction [LIF protein results in increased activity of STAT3 protein]] (PMID 14975756)
- afimoxifene inhibits the reaction [bisphenol A results in increased activity of ESR1 protein] (PMID 14709801, 14754635)
- [bisphenol A affects the activity of ESR1 protein] promotes the reaction [LIF protein results in increased activity of STAT3 protein] (PMID 14975756)
- bisphenol A affects the reaction [ESR1 protein binds to NR0B2 protein] (PMID 29389661)
- bisphenol A affects the reaction [ESR1 protein binds to NRIP1 protein] (PMID 29389661)
- bisphenol A affects the reaction [ESR1 protein binds to PELP1 protein] (PMID 29389661)
- bisphenol A analog binds to and results in increased activity of ESR1 protein (PMID 11335189, 20427257, 21622942)
- bisphenol A analog inhibits the reaction [Estradiol results in increased activity of ESR1 protein] (PMID 30582956)
- bisphenol A binds to and results in decreased activity of ESR1 protein (PMID 25012808)
- bisphenol A binds to and results in increased activity of ESR1 protein (PMID 11258963, 11530281, 12765243)
- [bisphenol A co-treated with 1,3-bis(4-hydroxyphenyl)-4-methyl-5-(4-(2-piperidinylethoxy)phenol)-1H-pyrazole] results in decreased expression of ESR1 mRNA (PMID 37080528)
- [bisphenol A co-treated with 4-cumylphenol] results in increased expression of ESR1 mRNA (PMID 31916403)
- [bisphenol A co-treated with bisphenol F co-treated with bisphenol S] results in decreased expression of ESR1 protein (PMID 31995776)
- [bisphenol A co-treated with ESR1 protein] results in increased expression of HSP90B1 protein (PMID 19269315)
- [bisphenol A co-treated with ESR1 protein] results in increased expression of HSPA5 protein (PMID 19269315)
- [bisphenol A co-treated with ESR1 protein] results in increased expression of LTF mRNA (PMID 21783566)
- [bisphenol A co-treated with methylparaben co-treated with perfluorooctanoic acid] results in increased expression of and results in increased phosphorylation of ESR1 protein (PMID 29846718)
- [bisphenol A co-treated with Quercetin metabolite] results in increased expression of ESR1 mRNA (PMID 36982678)
- [bisphenol A co-treated with Quercetin] results in increased expression of ESR1 mRNA (PMID 36982678)
- [bisphenol AF co-treated with bisphenol A] results in increased expression of ESR1 protein (PMID 38133387)
- bisphenol A inhibits the reaction [ESR1 protein binds to GNAQ protein] (PMID 29389661)
- bisphenol A inhibits the reaction [ESR1 protein binds to GSN protein] (PMID 29389661)
- bisphenol A inhibits the reaction [ESR1 protein binds to HELZ2 protein] (PMID 29389661)
- bisphenol A inhibits the reaction [ESR1 protein binds to HR protein] (PMID 29389661)
- bisphenol A inhibits the reaction [ESR1 protein binds to ITGB3BP protein] (PMID 29389661)
- bisphenol A inhibits the reaction [ESR1 protein binds to MGMT protein] (PMID 29389661)
- bisphenol A inhibits the reaction [ESR1 protein binds to MTA1 protein] (PMID 29389661)
- bisphenol A inhibits the reaction [ESR1 protein binds to NCOR1 protein] (PMID 29389661)
- bisphenol A inhibits the reaction [ESR1 protein binds to NCOR2 protein] (PMID 29389661)
- bisphenol A inhibits the reaction [ESR1 protein binds to NFKBIB protein] (PMID 29389661)
- bisphenol A inhibits the reaction [ESR1 protein binds to NSD1 protein] (PMID 29389661)
- bisphenol A inhibits the reaction [ESR1 protein binds to PPRC1 protein] (PMID 29389661)
- bisphenol A inhibits the reaction [ESR1 protein binds to PRAME protein] (PMID 29389661)
- bisphenol A inhibits the reaction [ESR1 protein binds to PRDM2 protein] (PMID 29389661)
- bisphenol A inhibits the reaction [ESR1 protein binds to PROX1 protein] (PMID 29389661)
- bisphenol A inhibits the reaction [ESR1 protein binds to RAD9A protein] (PMID 29389661)
- bisphenol A inhibits the reaction [ESR1 protein binds to RARA promoter] (PMID 36572933)
- bisphenol A inhibits the reaction [ESR1 protein binds to TGFB1I1 protein] (PMID 29389661)
- bisphenol A inhibits the reaction [ESR1 protein binds to TRERF1 protein] (PMID 29389661)
- bisphenol A inhibits the reaction [ESR1 protein binds to TRRAP protein] (PMID 29389661)
- bisphenol A inhibits the reaction [Estradiol binds to and results in increased activity of ESR1 protein] (PMID 11530281)
- bisphenol A inhibits the reaction [Estradiol binds to ESR1 protein] (PMID 10964929, 11258963, 11354909)
- bisphenol A inhibits the reaction [Estradiol results in increased activity of ESR1 protein] (PMID 12402979)
- bisphenol A inhibits the reaction [Tamoxifen results in decreased expression of ESR1 mRNA] (PMID 30467747)
- bisphenol A inhibits the reaction [Vincristine results in decreased expression of ESR1 mRNA] (PMID 35263089)
- bisphenol A inhibits the reaction [Vincristine results in decreased expression of ESR1 protein] (PMID 35263089)
- bisphenol A promotes the reaction [Cycloheximide results in decreased expression of ESR1 protein] (PMID 24586459)
- bisphenol A promotes the reaction [ESR1 protein binds to ESR1 protein] (PMID 15713566, 36513145, 37696476)
- bisphenol A promotes the reaction [ESR1 protein binds to EZH2 promoter] (PMID 25088689)
- bisphenol A promotes the reaction [ESR1 protein binds to GREB1 promoter] (PMID 23019147)
- bisphenol A promotes the reaction [ESR1 protein binds to HOTAIR promoter] (PMID 24533973)
- bisphenol A promotes the reaction [ESR1 protein binds to HOXB9 promoter] (PMID 27182052)
- bisphenol A promotes the reaction [ESR1 protein binds to HOXC6 promoter] (PMID 25725483)
- bisphenol A promotes the reaction [ESR1 protein binds to JUND promoter] (PMID 23019147)
- bisphenol A promotes the reaction [ESR1 protein binds to KAT5 promoter] (PMID 36572933)
- bisphenol A promotes the reaction [ESR1 protein binds to KDM2A protein] (PMID 37315367)
- bisphenol A promotes the reaction [ESR1 protein binds to KMT2E promoter] (PMID 36572933)
- bisphenol A promotes the reaction [ESR1 protein binds to MAP4K3 promoter] (PMID 23019147)
- bisphenol A promotes the reaction [ESR1 protein binds to NCOA1 protein] (PMID 10964929, 29389661)
- bisphenol A promotes the reaction [ESR1 protein binds to NCOA2 protein] (PMID 10964929, 29389661)
- bisphenol A promotes the reaction [ESR1 protein binds to NCOA6 protein] (PMID 29389661)
- bisphenol A promotes the reaction [ESR1 protein binds to POU5F1 promoter] (PMID 27551335)
- bisphenol A promotes the reaction [ESR1 protein binds to PPARGC1A protein] (PMID 29389661)
- bisphenol A promotes the reaction [ESR1 protein binds to TFF1 promoter] (PMID 27551335)
- bisphenol A promotes the reaction [GLUD2 protein binds to ESR1 protein] (PMID 27156127)
- bisphenol A promotes the reaction [GNA12 protein binds to ESR1 protein] (PMID 27156127)
- bisphenol A promotes the reaction [HSP90AA5P protein binds to ESR1 protein] (PMID 27156127)
